Arabidopsis thaliana: enzymatic reactions outside pathways, EC 1.8

Source: AraCyc

Reactions:
- dioxygen + 2 R'C(R)SH => R'C(R)S-S(R)CR' + hydrogen peroxide (EC 1.8.3.2; THIOL-OXIDASE-RXN)
   enzyme: thiol oxidase, encoded by AT1G72280, AT3G23910, AT2G38960, AT1G15020, AT1G49880, AT2G01270
- sulfite + AMP + Oxidized-AprM + H+ <=> adenosine 5'-phosphosulfate + Reduced-AprM (EC 1.8.99.2; RXN-23218)
   enzyme: APR1, encoded by APR1 (AT4G04610)
   enzyme: APR2, encoded by APR2 (AT1G62180)
- a [lipoyl-carrier protein] N6-[(R)-dihydrolipoyl]-L-lysine + NAD+ => a [lipoyl-carrier protein]-N6-lipoyl-L-lysine + NADH + H+ (EC 1.8.1.4; 1.8.1.4-RXN)
   enzyme: Dihydrolipoyl dehydrogenase 1, mitochondrial, encoded by AT1G48030; evidence: PMID 23961884, 1541297, 11598235
   enzyme: dihydrolipoyl dehydrogenase, encoded by AT3G16950, AT4G16155
   enzyme: dihydrolipoyl dehydrogenase, encoded by LPD2 (AT3G17240); evidence: PMID 23961884, 1541297, 11598235
- 2-(glutathion-S-yl)-hydroquinone + glutathione => hydroquinone + glutathione disulfide (EC 1.8.5.7; RXN-18402)
   enzyme: glutathionyl-hydroquinone reductase, encoded by AT5G44990, AT5G44000, AT4G19880, AT5G45020
- H+ + L-cystine + NADH => L-cysteine + NAD+ (EC 1.8.1.6; CYSTINE-REDUCTASE-NADH-RXN)
   enzyme: cystine reductase, encoded by AT5G42850
- an S-prenyl-L-cysteine + dioxygen + H2O => a polyprenal + hydrogen peroxide + L-cysteine (EC 1.8.3.5; RXN-18932)
   enzyme: farnesylcysteine lyase, encoded by FCLY (AT5G63910); evidence: PMID 17425716, 9287348, 19969520. Note: Farnesylcysteine lyase (FCLY) can act to begin the recycling of S-(2E,6E)-farnesyl-L-cysteine (FC) residues that have been cleaved off the C-terminal end of prenylated proteins when they are degraded. Two fcly mutants have reduced levels of FC lyase activity.These mutants also have increased sensitivity to ABA suggesting that elevated levels of FC in these mutants might be serving as competitive inhibitors of the prenylcysteine methyltransferases that normally down-regulate ABA signaling [PMID 17425716]. In addition to characterizing mutants, experiments were performed using Arabidopsis membranes. These revealed the presence of a protein with FC lyase activity with an apparent specific activity of 156 +/- 11 pmol min -1 mg -1 [PMID 17425716]. This activity could be detected in cultured cells, seedlings, flowers, stems, and roots [PMID 17425716]. Competition assays using membrane fractions and all-trans-geranylgeranylcysteine (GGC) or geranylcysteine demonstrated a strong preference for S-(2E,6E)-farnesyl-L-cysteine [PMID 17425716]. This contrasts with a purified prenylcysteine lyase identified from bovine serum that has similar activity using both FC and GGC [PMID 9287348]. In addition, the Arabidopsis FC lyase found in membrane fractions acts on N-acetyl-farnesylcysteine, a model substrate that mimics the farnesylated C-terminal residue on a protein. This activity suggests that the enzyme may be able to de-farnesylate the farnesylated cysteine residues that are part of prenylated proteins. [PMID 17425716]. However, because all of these experiments were done using unpurified Arabidopsis membranes, these enzymatic activities and characteristics could not be conclusively linked to the FCLY encoded by the Arabidopsis gene AT5G63910. Therefore, further work was done using FCLY expresessed in Sf9 cells. This protein was N-glycoslyated when translated in the presence of microsomal membrane fractions in vitro which can explain the discrepancy between the predicted molecular weight and the weight calculated based on migration of the purified enzyme on an SDS-PAGE gel [PMID 19969520]. The recombinant protein showed direct activity on FC in vitro and also showed inhibition by N-acetyl-farnesylcysteine and farnesyl homocysteine. Again, all-trans-geranylgeranylcysteine had no effect on the activity of FC lyase suggesting that this is not a substrate of the enzyme in planta [PMID 19969520]. This enzyme is likely to be present in vacuolar membranes based on proteomic experiments [PMID 15539469, 17151019] and the identification of two potential vacuolar sorting signals [PMID 19969520].
   enzyme: prenylcysteine oxidase, encoded by AT2G22650
- 2 reduced ferredoxin [iron-sulfur] cluster + an oxidized thioredoxin + 2 H+ => 2 oxidized ferredoxin [iron-sulfur] cluster + a reduced thioredoxin (EC 1.8.7.2; RXN-9944)
   enzyme: ferredoxin:thioredoxin reductase, encoded by AT5G08410, AT2G04700, AT5G23440
- a [1-Cys peroxiredoxin]-(S-hydroxy-S-oxocysteine) + ATP + a protein with reduced sulfide groups => a [1-Cys peroxiredoxin]-(S-hydroxycysteine) + ADP + phosphate + a protein with oxidized disulfide bonds + H+ (EC 1.8.98.2; 1.8.98.2-RXN)
   enzyme: sulfiredoxin, encoded by AT1G31170
- sulfite + AMP + Oxidized-QmoABC + H+ <=> adenosine 5'-phosphosulfate + Reduced-QmoABC (EC 1.8.99.2; ADENYLYLSULFATE-REDUCTASE-RXN)
   enzyme: adenylyl-sulfate reductase, encoded by APR3 (AT4G21990), APR2 (AT1G62180), APR1 (AT4G04610)
